Reaction pattern (SMIRKS) and its reactant and product patterns
[#8-:11]-[#6:9](=[O:10])-[#6:1]([H])([H])-[c:2]1[c:3]([H])[c:4]([H])[c:5]([H])[c:6]([H])[c:7]([H])1
[#8-:11]-[#6:9](=[O:10])\[#6:1]([H])=[#6:2]-1\[#6:7]([H])([H])-[#6:6]([H])=[#6:5]([H])-[#6:4]([H])=[#6:3]([H])-[#8]-1

Rule Phenylacetate > 2-Oxepin-2(3H)-ylideneacetate: [#8-:11]-[#6:9](=[O:10])-[#6:1]([H])([H])-[c:2]1[c:3]([H])[c:4]([H])[c:5]([H])[c:6]([H])[c:7]([H])1>>[#8-:11]-[#6:9](=[O:10])\[#6:1]([H])=[#6:2]-1\[#6:7]([H])([H])-[#6:6]([H])=[#6:5]([H])-[#6:4]([H])=[#6:3]([H])-[#8]-1